Regulator: STK4
Type: protein
Organism: Homo sapiens
Identifier: Q13043
Protein name: Serine/threonine-protein kinase 4

Targets:
1. STK4 up-regulates SAV1. PMID 16930133
2. STK4 down-regulates AR (indirect). PMID 21512132
3. STK4 up-regulates the activity of BECN1 by phosphorylation at Thr108. PMID 24141421
4. STK4 up-regulates FOXO (protein family) by phosphorylation at Ser209, Ser212. PMID 18394876, PMID 22898666
5. STK4 up-regulates FOXO1 by phosphorylation at Ser212. PMID 22898666, PMID 18394876
6. STK4 up-regulates FOXO3 by phosphorylation at Ser209. PMID 18394876, PMID 22898666
7. STK4 up-regulates FOXO4 by phosphorylation. PMID 18394876
8. STK4 up-regulates the activity of GAPDH by phosphorylation. PMID 23527007
9. STK4 up-regulates the activity of H2AX by phosphorylation at Ser140. PMID 20921231
10. STK4 up-regulates the activity of IRF3 by phosphorylation at Thr253, Thr75. PMID 32174922
11. STK4 up-regulates the activity of LAT by phosphorylation. PMID 26456820
12. STK4 up-regulates LATS1 by phosphorylation at Thr1079, Ser909. PMID 15688006
13. STK4 up-regulates LATS1/2 (protein family) by phosphorylation. PMID 21808241
14. STK4 up-regulates LATS2 by phosphorylation at Thr1041, Ser872. PMID 23431053, PMID 21808241
15. STK4 up-regulates MOB1A by phosphorylation at Thr12, Thr35. PMID 21808241, PMID 23431053
16. STK4 up-regulates MOB1B by phosphorylation at Thr35, Thr12. PMID 23431053, PMID 21808241
17. STK4 up-regulates Mob1 (protein family) by phosphorylation. PMID 21808241
18. STK4 up-regulates the activity of PRKCA by phosphorylation at Thr228, Ser226. PMID 26414765
19. STK4 up-regulates the activity of STK38 by phosphorylation at Thr444. PMID 19062280
20. STK4 up-regulates the activity of STK4 by phosphorylation at Ser327, Thr183, Thr177, Thr187. PMID 12223493
21. STK4 down-regulates ABL1 by phosphorylation at Thr735. PMID 18794806
22. STK4 down-regulates the activity of AR by phosphorylation. PMID 21512132
23. STK4 down-regulates the activity of PDX1 by phosphorylation at Thr11. PMID 24633305
24. STK4 down-regulates the activity of PIK3CA by phosphorylation at Thr1061. PMID 38060450
25. STK4 down-regulates the activity of PRDX1 by phosphorylation at Thr90, Thr18, Thr183. PMID 23386615
26. STK4 down-regulates the activity of SAFB by phosphorylation. PMID 23893242
27. STK4 down-regulates the activity of SIRT1 by phosphorylation. PMID 21212262
28. STK4 acts, with unknown effect, on H2BC3 by phosphorylation at Ser15. PMID 21212262
29. STK4 acts, with unknown effect, on TNNI3 by phosphorylation at Thr31, Thr143, Thr51, Thr129. PMID 18986304